Subunit: GLS
Organism: Homo sapiens

Complexes listed under this subunit:
1. Glutamate_byGLS_and_SLC1A1: GLS, SLC1A1 [CellChatDB, CellPhoneDB]
2. Glutamate_byGLS_and_SLC1A2: GLS, SLC1A2 [CellChatDB, CellPhoneDB]
3. Glutamate_byGLS_and_SLC1A6: GLS, SLC1A6 [CellChatDB, CellPhoneDB]
4. Glutamate_byGLS_and_SLC1A7: SLC1A7, GLS [CellChatDB, CellPhoneDB]
5. Glutamate_byGLS_and_SLC17A6: GLS, SLC17A6 [CellChatDB, CellPhoneDB]
6. Glutamate_byGLS_and_SLC17A7: GLS, SLC17A7 [CellChatDB, CellPhoneDB]
7. Glutamate_byGLS_and_SLC17A8: GLS, SLC17A8 [CellChatDB, CellPhoneDB]
8. GLS x4 [PDB; PDB:5u0j, PDB:8bsl, PDB:6ujg, PDB:8szj, PDB:3unw, PDB:7sbm, PDB:8ima, PDB:6lox]